# MAGEA11 (MAGE family member A11)

Organism: Homo sapiens
Source: PhosphoSitePlus regulatory sites

Modified sites with a known effect (4):
- S174 phosphorylation: ESPSPPQsPQEESFS | domain MAGE_N | function: molecular association, regulation | process: transcription, induced | protein binding: AR (induced) | note: stimulates MAGE-A11 interaction with AR and increases its transcriptional activity | PMID 19828458
- K240 ubiquitylation: LLRKYRVkGLITKAE | domain MAGE | function: protein degradation; molecular association, regulation; ubiquitination | process: transcription, induced | protein binding: MAGE-A6 (disrupted) | note: induce activation of E2F1; MageA6 interaction with MageA11 prevents MageA11 ubiquitination | PMID 23853093; 28542476
- K245 ubiquitylation: RVKGLITkAEMLGSV | domain MAGE | function: protein degradation; molecular association, regulation; ubiquitination | process: transcription, induced | protein binding: MAGE-A6 (disrupted) | note: induce activation of E2F1; MageA6 interaction with MageA11 prevents MageA11 ubiquitination | PMID 23853093; 28542476
- T360 phosphorylation: GEPKRLLtQNWVQEK | domain MAGE | process: transcription, induced | note: induce activation of E2F1 | PMID 23853093

Protein type: Cancer Testis Antigen (CTA); Transcription, coactivator/corepressor
UniProt: P43364
